Reaction: NADP+ + 5alpha-Pregnan-3alpha,21-diol-20-one <-> H+ + NADPH + 5alpha-Pregnane-21-ol-3,20-dione (SABIO-RK)

Homo sapiens: 3alpha-hydroxysteroid 3-dehydrogenase (EC 1.1.1.357).
  NADP+ + 5alpha-Pregnan-3alpha,21-diol-20-one => 5alpha-Pregnane-21-ol-3,20-dione + NADPH + H+; recombinant; pH 7, 25 °C; concentration(NADP+) 0.00025 M, concentration(5alpha-Pregnan-3alpha,21-diol-20-one) 1e-05 M, kcat 0.0001667 s^-1
Homo sapiens: 3alpha-hydroxysteroid 3-dehydrogenase (EC 1.1.1.357), AKR1C4 (P17516). Source: Selective and potent inhibitors of human 20alpha-hydroxysteroid dehydrogenase (AKR1C1) that metabolizes neurosteroids derived from progesterone (PMID 12604236).
  5alpha-Pregnane-21-ol-3,20-dione + H+ + NADPH => NADP+ + 5alpha-Pregnan-3alpha,21-diol-20-one; recombinant; pH 7, 25 °C; kcat 0.035 s^-1, Km(5alpha-Pregnane-21-ol-3,20-dione) 1.7e-06 M, kcat/Km(5alpha-Pregnane-21-ol-3,20-dione) 2e+04 M^-1 s^-1, concentration(NADPH) 0.0001 M
  NADP+ + 5alpha-Pregnan-3alpha,21-diol-20-one => H+ + NADPH + 5alpha-Pregnane-21-ol-3,20-dione; recombinant; pH 7, 25 °C; concentration(NADP+) 0.00025 M, kcat/Km(5alpha-Pregnan-3alpha,21-diol-20-one) 2.333e+05 M^-1 s^-1, Km(5alpha-Pregnan-3alpha,21-diol-20-one) 3e-07 M, kcat 0.07 s^-1
Homo sapiens: 3alpha-hydroxysteroid 3-dehydrogenase (EC 1.1.1.357), AKR1C3 (P42330). Source: Selective and potent inhibitors of human 20alpha-hydroxysteroid dehydrogenase (AKR1C1) that metabolizes neurosteroids derived from progesterone (PMID 12604236).
  NADPH + 5alpha-Pregnane-21-ol-3,20-dione + H+ => NADP+ + 5alpha-Pregnan-3alpha,21-diol-20-one; recombinant; pH 7, 25 °C; kcat 0.001 s^-1, concentration(NADPH) 0.0001 M, concentration(5alpha-Pregnane-21-ol-3,20-dione) 1e-05 M
Homo sapiens: 3alpha-hydroxysteroid 3-dehydrogenase (EC 1.1.1.357), AKR1C2 (P52895). Source: Selective and potent inhibitors of human 20alpha-hydroxysteroid dehydrogenase (AKR1C1) that metabolizes neurosteroids derived from progesterone (PMID 12604236).
  NADPH + 5alpha-Pregnane-21-ol-3,20-dione + H+ => NADP+ + 5alpha-Pregnan-3alpha,21-diol-20-one; recombinant; pH 7, 25 °C; kcat 0.008167 s^-1, Km(5alpha-Pregnane-21-ol-3,20-dione) 8e-07 M, kcat/Km(5alpha-Pregnane-21-ol-3,20-dione) 1.017e+04 M^-1 s^-1, concentration(NADPH) 0.0001 M
  5alpha-Pregnan-3alpha,21-diol-20-one + NADP+ => NADPH + H+ + 5alpha-Pregnane-21-ol-3,20-dione; recombinant; pH 7, 25 °C; kcat 0.002167 s^-1, concentration(NADP+) 0.00025 M, Km(5alpha-Pregnan-3alpha,21-diol-20-one) 6.8e-06 M, kcat/Km(5alpha-Pregnan-3alpha,21-diol-20-one) 333.3 M^-1 s^-1
Homo sapiens: 3alpha-hydroxysteroid 3-dehydrogenase (EC 1.1.1.357), AKR1C1 (Q04828). Source: Selective and potent inhibitors of human 20alpha-hydroxysteroid dehydrogenase (AKR1C1) that metabolizes neurosteroids derived from progesterone (PMID 12604236).
  H+ + NADPH + 5alpha-Pregnane-21-ol-3,20-dione => 5alpha-Pregnan-3alpha,21-diol-20-one + NADP+; recombinant; pH 7, 25 °C; kcat 0.009333 s^-1, Km(5alpha-Pregnane-21-ol-3,20-dione) 1.2e-06 M, concentration(NADPH) 0.0001 M, kcat/Km(5alpha-Pregnane-21-ol-3,20-dione) 7000 M^-1 s^-1
  5alpha-Pregnan-3alpha,21-diol-20-one + NADP+ => NADPH + H+ + 5alpha-Pregnane-21-ol-3,20-dione; recombinant; pH 7, 25 °C; kcat/Km(5alpha-Pregnan-3alpha,21-diol-20-one) 1333 M^-1 s^-1, Km(5alpha-Pregnan-3alpha,21-diol-20-one) 2.6e-06 M, concentration(NADP+) 0.00025 M, kcat 0.003667 s^-1
Mesocricetus auratus: 3alpha-hydroxysteroid dehydrogenase (A-specific) (EC 1.1.1.213). Source: Demonstration of 3 alpha(17 beta)-hydroxysteroid dehydrogenase distinct from 3 alpha-hydroxysteroid dehydrogenase in hamster liver (PMID 2317205).
  H+ + 5alpha-Pregnane-21-ol-3,20-dione + NADPH => NADP+ + 5alpha-Pregnan-3alpha,21-diol-20-one; tissue liver; rate law Michaelis-Menten; pH 7.5, 25 °C; kcat 0.7667 s^-1, Km(5alpha-Pregnane-21-ol-3,20-dione) 5.7e-06 M, kcat/Km(5alpha-Pregnane-21-ol-3,20-dione) 1.35e+05 M^-1 s^-1, concentration(5alpha-Pregnane-21-ol-3,20-dione) 1.1e-06 to 1.14e-05 M
  NADP+ + 5alpha-Pregnan-3alpha,21-diol-20-one => 5alpha-Pregnane-21-ol-3,20-dione + NADPH + H+; tissue liver; rate law Michaelis-Menten; pH 7.5, 25 °C; concentration(5alpha-Pregnan-3alpha,21-diol-20-one) 5e-06 M, concentration(NADP+) 0.0005 M, kcat 0.2333 s^-1
Mus musculus: 3(or 17)alpha-hydroxysteroid dehydrogenase (EC 1.1.1.209), Akr1c21 (Q91WR5). Source: Characterization of two isoforms of mouse 3(17)alpha-hydroxysteroid dehydrogenases of the aldo-keto reductase family (PMID 15577209).
  5alpha-Pregnan-3alpha,21-diol-20-one + NADP+ => 5alpha-Pregnane-21-ol-3,20-dione + H+ + NADPH; tissue kidney; rate law Michaelis-Menten; recombinant; pH 7, 25 °C; kcat 0.05833 s^-1, Km(5alpha-Pregnan-3alpha,21-diol-20-one) 1.9e-06 M, kcat/Km(5alpha-Pregnan-3alpha,21-diol-20-one) 3.333e+04 M^-1 s^-1, concentration(NADP+) 0.00025 M
  5alpha-Pregnan-3alpha,21-diol-20-one + NADP+ => NADPH + 5alpha-Pregnane-21-ol-3,20-dione + H+; tissue kidney; rate law Michaelis-Menten; recombinant; pH 7, 25 °C; kcat/Km(5alpha-Pregnan-3alpha,21-diol-20-one) 5e+04 M^-1 s^-1, kcat 0.1317 s^-1, concentration(NADP+) 0.00025 M, Km(5alpha-Pregnan-3alpha,21-diol-20-one) 3e-06 M
  H+ + 5alpha-Pregnane-21-ol-3,20-dione + NADPH => 5alpha-Pregnan-3alpha,21-diol-20-one + NADP+; tissue kidney; rate law Michaelis-Menten; recombinant; pH 7, 25 °C; kcat/Km(5alpha-Pregnane-21-ol-3,20-dione) 2.5e+05 M^-1 s^-1, Km(5alpha-Pregnane-21-ol-3,20-dione) 1e-06 M, kcat 0.25 s^-1, concentration(NADPH) 0.0001 M
  H+ + NADPH + 5alpha-Pregnane-21-ol-3,20-dione => NADP+ + 5alpha-Pregnan-3alpha,21-diol-20-one; tissue kidney; rate law Michaelis-Menten; recombinant; pH 7, 25 °C; kcat 0.3333 s^-1, Km(5alpha-Pregnane-21-ol-3,20-dione) 1.3e-06 M, kcat/Km(5alpha-Pregnane-21-ol-3,20-dione) 2.5e+05 M^-1 s^-1, concentration(NADPH) 0.0001 M